# Sophoranone
KEGG compound C08719

## Properties
* Formula: C30H36O4
* Exact mass: 460.2614
* Mol weight: 460.60

## Classification
* Lipids > PK  Polyketides > PK12 Flavonoids > PK1214 Flavanones
* Phytochemical compounds > Flavonoids > Flavonoids > Flavanones

## Cross-references
* CAS: 23057-55-8
* PubChem: 10912
* ChEBI: 9199
* LIPIDMAPS: LMPK12140034
* KNApSAcK: C00001005
* J-GLOBAL: J16.243D
